Candidate Homo sapiens genes, from OCR of the figure and alias matching: KLHL27, PAM, ACY1

Caption: Putative taxol biosynthetic pathway. (A) The source and formation of the taxane core. (B) The modification of the core taxane skeleton. (C) The synthesis of the β-phenylalanyl-CoA side chain and the assembly of taxol. The solid arrows show the identified steps. The dotted arrows show the unknown steps. Steps marked by red color represent the uncharacterized enzymatic reactions. Dotted frame represents intermediate steps of the pathway where several enzymes and the order of their reactions are unknown.
Paper: Recent Research Progress in Taxol Biosynthetic Pathway and Acylation Reactions Mediated by Taxus Acyltransferases. Tao Wang, et al. Molecules. 2021 May;26(10):2855. PMC8151764, F1
Pathway figure: Recent Research Progress in Taxol Biosynthetic Pathway and Acylation Reactions Mediated by Taxus Acyltransferases
